Pathway: lipoprotein biosynthesis (diacylglyceryl transfer)
Organism: Wolinella succinogenes (strain ATCC 29543 / DSM 1740 / CCUG 13145 / JCM 31913 / LMG 7466 / NCTC 11488 / FDC 602W) (Vibrio succinogenes)

Class: Protein modification

Member: Phosphatidylglycerol--prolipoprotein diacylglyceryl transferase, gene lgt (WS2111), UniProt Q7M7S6, EC 2.5.1.145
  L-cysteinyl-[prolipoprotein] + a 1,2-diacyl-sn-glycero-3-phospho-(1'-sn-glycerol) = an S-1,2-diacyl-sn-glyceryl-L-cysteinyl-[prolipoprotein] + sn-glycerol 1-phosphate + H(+) [RHEA:56712]
  Location: Cell inner membrane; Multi-pass membrane protein
  Evidence for the pathway: by sequence model
